Data on one enzyme class from the literature (BRENDA)

Koeduka, T.; Baiga, T.J.; Noel, J.P.; Pichersky, E. Biosynthesis of t-anethole in anise: characterization of t-anol/isoeugenol synthase and an O-methyltransferase specific for a C7-C8 propenyl side chain (2009), Plant Physiol., 149, 384-394.
Organisms: Pimpinella anisum
Reaction and mechanism: S-adenosyl-L-methionine + isoeugenol = S-adenosyl-L-homocysteine + isomethyleugenol ((2)); S-adenosyl-L-methionine + trans-anol = S-adenosyl-L-homocysteine + trans-anethole ((1))
Substrates and products: the enzyme does not have activity with eugenol or chavicol; S-adenosyl-L-methionine + -> S-adenosyl-L-homocysteine + ? (shows a 10fold preference for isoeugenol over eugenol The enzyme is highly specific for substrates in which the double bond in the propenyl side chain is located between C7 and C8); S-adenosyl-L-methionine + chavicol -> S-adenosyl-L-homocysteine + ? (the enzyme shows a 10fold preference for t-anol over chavicol. The enzyme is highly specific for substrates in which the double bond in the propenyl side chain is located between C7 and C8); S-adenosyl-L-methionine + isoeugenol -> S-adenosyl-L-homocysteine + isomethyleugenol (the enzyme prefers isoeugenol to t-anol by a factor of 2. The enzyme is highly specific for substrates in which the double bond in the propenyl side chain is located between C7 and C8); S-adenosyl-L-methionine + trans-anol -> S-adenosyl-L-homocysteine + trans-anethole (trans-anol i.e. 4-[(1E)-prop-1-en-1-yl]phenol. The enzyme prefers isoeugenol to t-anol by a factor of 2. It shows a 10fold preference for t-anol over chavicol. The enzyme is highly specific for substrates in which the double bond in the propenyl side chain is located between C7 and C8; product: trans-anethole i.e. 1-methoxy-4-[(1E)-prop-1-en-1-yl]benzene)
Inhibitors (-): Cu2+ (2.5 mM, 97% inhibition); Fe2+ (2.5 mM, 47% inhibition); Mn2+ (2.5 mM, 35% inhibition); no inhibitory effect on the activity is observed by incubation with 2.5 mM K+, Na+, Ca2+, and Mg2+; Zn2+ (2.5 mM, 97% inhibition)
KM: 0.0193 mM for isoeugenol (pH 7.5, 25°C); 0.0545 mM for S-adenosyl-L-methionine (pH 7.5, 25°C)
kcat: 0.015 s-1 for isoeugenol (pH 7.5, 25°C)
kcat/KM: 0.78 mM-1 s-1 for isoeugenol (pH 7.5, temperature not specified in the publication)
Source tissue: bud; flower; fruit (the gene encoding AIMT1 is expressed throughout the plant and the transcript level is highest in developing fruits); leaf (young, very low activity in mature leaves); root
pH optimum: 7.5-8 (Tris buffer)
pH range: 6-9 (active in the range)
Thermal stability: 20-37 °C (30 min, stable); 50 °C (30 min, 12% loss of activity); 65 °C (30 min, less than 5% of activity remaining)
Cloning: expression in Escherichia coli

Gross, M.; Friedman, J.; Dudai, N.; Larkov, O.; Cohen, Y.; Bar, E.; Ravid, U.; Putievsky, E.; Lewinsohn, E. Biosynthesis of estragole and t-anethole in bitter fennel (Foeniculum vulgare Mill. var. vulgare) chemotypes. Changes in SAM:phenylpropene O-methyltransferase activities during development (2002), Plant Sci., 163, 1047-1053.
Organisms: Anethum foeniculum
Natural substrates and products: S-adenosyl-L-methionine + trans-anol -> S-adenosyl-L-homocysteine + trans-anethole
KM: 0.004 mM for S-adenosyl-L-methionine (in 50 mM bis-Tris pH 7.0, at 30°C); 0.032 mM for trans-anol (in 50 mM bis-Tris pH 7.0, at 30°C)
Expression: up-regulated (in developing fruits, enzyme activity levels increase until the wasty stage is reached and then dramatically decrease. Young leaves display higher levels of enzyme activity than old leaves)
Source tissue: flower (highest expression); fruit; leaf; stem (lowest expression)
Subunits: x * 80000, SDS-PAGE
Molecular weight: 80000 Da (x * 80000, SDS-PAGE)
Temperature optimum: 37 °C
Temperature range: 25-45 °C (he reaction rate increases with temperature up to 25°C, remains roughly constant till reaching 37°C and at 45°C activity dramatically decreases)
Purification: Sephadex G-25 gel filtration

Enzyme: EC 2.1.1.279: trans-anol O-methyltransferase.
Synonyms: AIMT1, anol O-methyltransferase activity, AOMT, S-adenosyl-L-methionine:t-anol/isoeugenol O-methyltransferase, SAM:phenylpropene O-methyltransferase, t-anol O-methyltransferase
BRENDA pathways: phenylpropanoid biosynthesis
KEGG pathways: Phenylpropanoid biosynthesis
MetaCyc pathways: epoxypseudoisoeugenol-2-methylbutanoate biosynthesis; t-anethole biosynthesis; volatile cinnamoic ester biosynthesis
Koeduka 2009, Protein: AIMT1 (B8RCD3)
Koeduka 2009, Names used: AIMT1; S-adenosyl-L-methionine:t-anol/isoeugenol O-methyltransferase; t-anol O-methyltransferase
Gross 2002, Names used: anol O-methyltransferase activity; AOMT; SAM:phenylpropene O-methyltransferase